Regulated entity: TUT1
Type: protein
Organism: Homo sapiens
Identifier: Q9H6E5
Protein name: Speckle targeted PIP5K1A-regulated poly(A) polymerase

Curated causal relations that act on it:
1. CHKA (Choline kinase alpha) up-regulates the activity of TUT1 by phosphorylation.
  Evidence (PMID 21729869; Homo sapiens): Our data indicate that the kinase activities of both the isoforms of CKI -- alpha and epsilon modulate Star-PAP polyadenylation activity and target mRNAs. Taken together, these data suggest that phosphorylation of Star-PAP by CKI modulates the Star-PAP polyadenylation activity downstream of stimulation by oxidant stress and phosphorylation primes Star-PAP, so that it can be stimulated by PI4,5 P 2.
2. CSNK1A1 (Casein kinase I isoform alpha) up-regulates the activity of TUT1 by phosphorylation at Ser6 (sDVESLPR).
  Evidence (PMID 26138484; Homo sapiens, HEK-293 cell; done): We identified a phosphorylated residue (serine 6, S6) on Star-PAP in the zinc finger region, the domain required for PIPKIα interaction. We show that S6 is phosphorylated by CKIα within the nucleus which is required for Star-PAP nuclear retention and interaction with PIPKIα.
3. PRKCD (Protein kinase C delta type) up-regulates the activity of TUT1 by phosphorylation.
  Evidence (PMID 22244330; Homo sapiens): PKCdelta associates with and directly phosphorylates Star-PAP.
4. KLHL7 (Kelch-like protein 7) destabilizes TUT1 by binding.
  Evidence (PMID 29032201; Homo sapiens, SW-620 cell): Kelch-like protein 7 (KLHL7) is a component of Cul3-based Cullin-RING ubiquitin ligase. In this study, we report that KLHL7 increases terminal uridylyl transferase 1 (TUT1) ubiquitination involved in nucleolar integrity.
5. Cullin 3-RBX1-Skp1 (complex: RBX1, SKP1, CUL3) destabilizes TUT1 by polyubiquitination.
  Evidence (PMID 29032201; Homo sapiens, SW-620 cell): Kelch-like protein 7 (KLHL7) is a component of Cul3-based Cullin-RING ubiquitin ligase. In this study, we report that KLHL7 increases terminal uridylyl transferase 1 (TUT1) ubiquitination involved in nucleolar integrity.